# Bufetolol hydrochloride (JP19)
KEGG drug D01504
Also called: Adobiol (TN)

Properties
- Formula: C18H29NO4. HCl
- Exact mass: 359.1863
- Mol weight: 359.89

Efficacy
- Antiarrhythmic, Vasodilator, beta-Adrenergic receptor antagonist

Targets
- ADRB

Pathways of the targets
- Calcium signaling pathway (hsa04020)
- Neuroactive ligand-receptor interaction (hsa04080)
- Adrenergic signaling in cardiomyocytes (hsa04261)
- Salivary secretion (hsa04970)

Class
- Cardiovascular agent
- DG01466  Adrenergic receptor antagonist
- DG01464  beta-Adrenergic receptor antagonist (Beta blocker)
- DG01653  Antiarrhythmics
- DG01806  Class II antiarrhythmic agent

Classification
- Drug groups > Cardiovascular agent > DG01466  Adrenergic receptor antagonist > DG01464  beta-Adrenergic receptor antagonist (Beta blocker)
- Drug groups > Cardiovascular agent > DG01653  Antiarrhythmics > DG01806  Class II antiarrhythmic agent
- Target-based classification of drugs > G Protein-coupled receptors > Rhodopsin family > Adrenaline > ADRB
- Drugs listed in the Japanese Pharmacopoeia > Chemicals

Comment
- Propranolol derivative

Cross-references
- CAS: 35108-88-4
- PubChem: 7848567
- ChEBI: 31316
- LigandBox: D01504
- J-GLOBAL: J290.882D
